MTHFD1L: innate immunity interactions
Curated in InnateDB. Organism: Homo sapiens.

- ADRB2 interacts with MTHFD1L (physical association). coimmunoprecipitation, epithelial cell, embryonic kidney cell line, PMID 23798571; affinity chromatography technology, PMID 23798571